Curated chemical-gene interactions, Comparative Toxicogenomics Database
Organism: Mus musculus

The compound results in decreased expression of mRNA:
- Acta2, Ager, Col1a1, Pdgfrb (PMID 24036144)

The compound results in increased activity of protein:
- Gclc, Nfe2l2 (PMID 24036144)
- Trpa1 (PMID 15046718)

The compound results in increased expression of mRNA:
- Gclc (PMID 24036144)

The compound results in increased activity of promoter:
- Gsta3 (PMID 19232536)

The compound results in increased expression of protein:
- Hmox1 (PMID 23942037)

Interactions in context:
- the compound inhibits the reaction [[1,4-bis(2-(3,5-dichloropyridyloxy))benzene co-treated with NR1I3 protein] results in increased expression of CYP2B10 mRNA] (PMID 25069801)
- NFE2L2 protein affects the reaction [the compound results in increased expression of GCLC mRNA] (PMID 24036144)
- NFE2L2 protein promotes the reaction [sulforaphane results in decreased susceptibility to the compound] (PMID 20932822)
- the compound inhibits the reaction [TNF protein results in increased expression of VCAM1 mRNA] (PMID 28483571)
- the compound inhibits the reaction [TNF protein results in increased expression of VCAM1 protein] (PMID 28483571)
- 2-(1,3-dimethyl-2,6-dioxo-1,2,3,6-tetrahydro-7H-purin-7-yl)-N-(4-isopropylphenyl)acetamide inhibits the reaction [the compound results in increased activity of TRPA1 protein] (PMID 21689654, 27735854)
- the compound binds to and results in increased activity of TRPA1 protein (PMID 15843607, 17825279)
- Amiloride inhibits the reaction [the compound results in increased activity of TRPA1 protein] (PMID 15843607)
- Gadolinium inhibits the reaction [the compound results in increased activity of TRPA1 protein] (PMID 15843607)
- Gentamicins inhibits the reaction [the compound results in increased activity of TRPA1 protein] (PMID 15843607)
- Indomethacin inhibits the reaction [the compound results in increased activity of TRPA1 protein] (PMID 27735854)
- Ruthenium Red inhibits the reaction [the compound results in increased activity of TRPA1 protein] (PMID 15843607)
- TRPA1 affects the susceptibility to the compound (PMID 20442136, 20720158)
- TRPA1 gene mutant form inhibits the reaction [the compound results in increased activity of TRPA1 protein] (PMID 27735854, 27735854)
- [TRPA1 protein results in increased susceptibility to sodium persulfate] which affects the susceptibility to the compound (PMID 30738091)
- TRPV1 affects the susceptibility to the compound (PMID 21430076)

Effects on cell and tissue processes:
- safranal inhibits the reaction [the compound results in increased behavioral response to pain] (PMID 30636360)
- the compound results in decreased cellular response to oxidative stress, in Hepatic Stellate Cells (PMID 24036144)
- the compound results in increased positive regulation of cell death, in Microglia, Cell Line (PMID 23942037)
- the compound results in increased positive regulation of cytosolic calcium ion concentration, in Ganglia, Spinal, Sensory Receptor Cells, Cells, Cultured (PMID 29054683)
- the compound results in increased positive regulation of cytosolic calcium ion concentration, in Ganglia, Spinal, Neurons, Cells, Cultured, Intracellular Space (PMID 30738091)
- TRPA1 protein affects the reaction [the compound results in increased positive regulation of cytosolic calcium ion concentration], in Ganglia, Spinal, Neurons, Cells, Cultured, Intracellular Space (PMID 30738091)
- 2-(1,3-dimethyl-2,6-dioxo-1,2,3,6-tetrahydro-7H-purin-7-yl)-N-(4-isopropylphenyl)acetamide inhibits the reaction [the compound results in increased positive regulation of release of sequestered calcium ion into cytosol], in Ganglia, Spinal, Neurons, Cells, Cultured (PMID 30636360)
- the compound results in increased positive regulation of release of sequestered calcium ion into cytosol, in Ganglia, Spinal, Neurons, Cells, Cultured (PMID 30636360)
- TRPA1 gene mutant form inhibits the reaction [the compound results in increased positive regulation of release of sequestered calcium ion into cytosol], in Ganglia, Spinal, Neurons, Cells, Cultured (PMID 30636360)
- 2-(1,3-dimethyl-2,6-dioxo-1,2,3,6-tetrahydro-7H-purin-7-yl)-N-(4-isopropylphenyl)acetamide inhibits the reaction [the compound results in increased transepithelial transport], in Colon, Intestinal Mucosa (PMID 27735854)
- the compound results in increased transepithelial transport, in Colon, Intestinal Mucosa (PMID 27735854)
- TRPA1 gene mutant form inhibits the reaction [the compound results in increased transepithelial transport], in Colon, Intestinal Mucosa (PMID 27735854)
- A 967079 inhibits the reaction [the compound inhibits the reaction [Phenylephrine results in increased vasoconstriction]], in Mesenteric Artery, Superior (PMID 32320793)
- the compound inhibits the reaction [Phenylephrine results in increased vasoconstriction], in Mesenteric Artery, Superior (PMID 32320793)
- TRPA1 protein affects the reaction [the compound inhibits the reaction [Phenylephrine results in increased vasoconstriction]], in Mesenteric Artery, Superior (PMID 32320793)

Compound: allyl isothiocyanate (MeSH C004471)
